Deleted entry
EC 4.3.1.11
Class: Lyases > Carbon-nitrogen lyases > Ammonia-lyases

[Comment]
  Deleted entry: dihydroxyphenylalanine ammonia-lyase. The entry had been drafted on the basis of a single abstract that did not provide experimental evidence of the enzyme-catalysed reaction

[History]
  EC 4.3.1.11 created 1972, deleted 2007
